# arcB

Organism: Escherichia coli
Source: iPTMnet
Note: the organism is that of the substrates

Substrates (phosphorylation sites) (1):
- arcB (sensor histidine kinase ArcB): H292 (UniProt); PMID 10851007
